Gluconolactone (cpd00170) in ModelSEED biochemistry

formula C6H10O6, charge 0, mass 178.0; SMILES O=C1O[C@H](CO)[C@@H](O)[C@H](O)[C@H]1O; InChIKey PHOQVHQSTUBQQK-SQOUGZDYSA-N

Synonyms: (3R,4S,5S,6R)-3,4,5-trihydroxy-6-(hydroxymethyl)oxan-2-one; (3R,4S,5S,6R)-3,4,5-trihydroxy-6-(hydroxymethyl)tetrahydro-2H-pyran-2-one; 1,5-D-gluconolactone; 1,5-Gluconolactone; 1,5-gluconolactone; 3,4,5-trihydroxy-6-(hydroxymethyl)tetrahydropyran-2-one; D-Glucono-1,5-lactone; D-Gluconolactone

KEGG C00198; MetaCyc GLC-D-LACTONE; ChEBI 16217; BiGG g15lac

Formed in:
- NAD + D-Glucose <=> NADH + H+ + Gluconolactone (rxn00217, EC 1.1.1.118, 1.1.1.121)
- D-Glucose + D-Fructose <=> Gluconolactone + Sorbitol (rxn00633, EC 1.1.99.28)
- NAD + beta-D-Glucose <=> NADH + H+ + Gluconolactone (rxn01108, EC 1.1.1.118, 1.1.1.47)
- NADP + beta-D-Glucose <=> NADPH + H+ + Gluconolactone (rxn01109, EC 1.1.1.119, 1.1.1.47)
- O2 + beta-D-Glucose => H2O2 + Gluconolactone (rxn01110, EC 1.1.3.4, 1.1.3.5)
- NADP + D-Glucose <=> NADPH + H+ + Gluconolactone (rxn04945, EC 1.1.1.119, 1.1.1.360)
- NAD + D-threo-Aldose <=> NADH + H+ + Gluconolactone (rxn04946, EC 1.1.1.122)
- D-Glucose + A <=> Gluconolactone + AH2 (rxn05806, EC 1.1.99.10, 1.1.99.35)
- NAD + D-Aldose <=> NADH + H+ + Gluconolactone (rxn06263, EC 1.1.1.121)
- D-Glucose + Q <=> Gluconolactone + QH2 (rxn07122, EC 1.1.5.2)
- D-Glucose + Pyrroloquinoline-quinone => Gluconolactone + PQQH2 (rxn12200)
- NADP [inside] + D-Glucose [outside] <=> NADPH [inside] + H+ [inside] + Gluconolactone [outside] (rxn13834)
- D-Glucose + Q <=> Gluconolactone + Ubiquinol-8 (rxn13897)
- NAD + alpha-D-Glucose <=> NADH + H+ + Gluconolactone (rxn15024, EC 1.1.1.118)
- beta-D-Glucose + A <=> Gluconolactone + AH2 (rxn15031, EC 1.1.99.10)
- A + alpha-D-Glucose <=> Gluconolactone + AH2 (rxn15032, EC 1.1.99.10)
- D-Fructose + beta-D-Glucose <=> Gluconolactone + Sorbitol (rxn15082, EC 1.1.99.28)
- D-Fructose + alpha-D-Glucose <=> Gluconolactone + Sorbitol (rxn15083, EC 1.1.99.28)
- beta-D-Glucose + Q <=> Gluconolactone + QH2 (rxn15632, EC 1.1.5.2)
- Q + alpha-D-Glucose <=> Gluconolactone + QH2 (rxn15633, EC 1.1.5.2)
- NADP + alpha-D-Glucose <=> NADPH + H+ + Gluconolactone (rxn15662, EC 1.1.1.119)
- beta-D-Glucose + Ubiquinones <=> Gluconolactone + Ubiquinols (rxn19778, EC 1.1.5.2)
- beta-D-Glucose + NAD-P-OR-NOP <=> H+ + Gluconolactone + NADH-P-OR-NOP (rxn19810, EC 1.1.1.47)
- beta-D-Glucose + Acceptor <=> Gluconolactone + Donor-H2 (rxn19815, EC 1.1.99.10)
- Acceptor + D-Glucose <=> Gluconolactone + Donor-H2 (rxn21645, EC 1.1.99.35)
- beta-D-Glucose + beta-D-Fructose <=> Gluconolactone + Sorbitol (rxn35606, EC 1.1.99.28)
- beta-D-Glucose + Ubiquinone-8 => Gluconolactone + Ubiquinol-8 (rxn36726, EC 1.1.5.2)
- beta-D-Glucose + Ubiquinone-9 => Gluconolactone + ubiquinol(9) (rxn36727, EC 1.1.5.2)
- beta-D-Glucose + Ubidecarenone => Gluconolactone + ubiquinol(10) (rxn36728, EC 1.1.5.2)
- beta-D-Glucose + coenzyme-Q7 => Gluconolactone + ubiquinol(7) (rxn38876, EC 1.1.5.2)
- beta-D-Glucose + Ubiquinone-6 <=> Gluconolactone + QH2 (rxn38877, EC 1.1.5.2)
- beta-D-Glucose + Ubiquinone-8 <=> Gluconolactone + ubiquinol(8) (rxn38878, EC 1.1.5.2)
- D-Glucose + C15602 <=> Gluconolactone + p-Hydroquinone (rxn39262, EC 1.1.5.9)
- D-Glucose [outside] + 2 H+ [inside] + ETR-Quinones [inside] <=> 2 H+ [outside] + Gluconolactone [outside] + ETR-Quinols [inside] (rxn42829, EC 1.1.5.9)
- D-Glucose + Acceptor <=> Gluconolactone + Donor-H2 (rxn43580, EC 1.1.99.35)
- O2 + D-Glucose => H2O2 + Gluconolactone (rxn47432)
- D-Glucose [outside] + Ubiquinones [inside] <=> Gluconolactone [outside] + Ubiquinols [inside] (rxn47695, EC 1.1.5.2)
- D-Glucose + NAD-P-OR-NOP <=> H+ + Gluconolactone + NADH-P-OR-NOP (rxn48251, EC 1.1.1.47)
- D-Glucose + a ubiquinone <=> Gluconolactone + a ubiquinol (rxn49459)
- D-Glucose + Sulfur-Acceptors <=> 2 H+ + Gluconolactone + Donor-H2 (rxn49630)
- D-Glucose + a_quinone <=> Gluconolactone + a quinol (rxn52456)
Consumed in:
- H2O + Gluconolactone => H+ + GLCN (rxn01107, EC 3.1.1.17)
- Gluconolactone + Sinapoyl-CoA => CoA + O-Sinapoylglucarolactone (rxn02723, EC 2.3.1.132)
- H2O [inside] + Gluconolactone [inside] => H+ [outside] + GLCN [inside] (rxn12197)
- H2O [inside] + Gluconolactone [outside] => H+ [inside] + GLCN [outside] (rxn13836)
- 2 H+ + Gluconolactone + 2 e- <=> beta-D-Glucose (rxn26392)
- 2 H+ + Gluconolactone + 2 e- <=> D-Glucose (rxn43358)
- Gluconolactone + Sinapoyl-CoA <=> CoA + 6-O-[(E)-sinapoyl]-D-glucono-1,5-lactone (rxn48895)
- 2 H+ [outside] + Gluconolactone [outside] + 2 e- [inside] <=> D-Glucose [outside] (rxn59153)